# pseudobaptigenin synthase
EC 1.14.19.63
Class: Oxidoreductases > Acting on paired donors, with incorporation or reduction of molecular oxygen > With oxidation of a pair of donors resulting in the reduction of O2 to two molecules of water
Systematic name: calycosin,[reduced NADPH---hemoprotein reductase]:oxygen oxidoreductase (methylenedioxy-bridge-forming)

[Reaction]
- (1) calycosin + [reduced NADPH---hemoprotein reductase] + O2 = pseudobaptigenin + [oxidized NADPH---hemoprotein reductase] + 2 H2O
- (2) pratensein + [reduced NADPH-hemoprotein reductase] + O2 = 5-hydroxypseudobaptigenin + [oxidized NADPH---hemoprotein reductase] + 2 H2O

[Reactions in KEGG]
- Calycosin + [Reduced NADPH---hemoprotein reductase] + Oxygen <=> Pseudobaptigenin + [Oxidized NADPH---hemoprotein reductase] + 2 H2O (R07745)
- Pratensein + [Reduced NADPH---hemoprotein reductase] + Oxygen <=> 5-Hydroxypseudobaptigenin + [Oxidized NADPH---hemoprotein reductase] + 2 H2O (R09602)

[Substrates]
- calycosin; [reduced NADPH---hemoprotein reductase]; O2; pratensein; [reduced NADPH-hemoprotein reductase]

[Products]
- pseudobaptigenin; [oxidized NADPH---hemoprotein reductase]; H2O; 5-hydroxypseudobaptigenin

[Pathways]
- Isoflavonoid biosynthesis (map00943)
- Biosynthesis of secondary metabolites (map01110)

[Comment]
- A cytochrome P-450 (heme-thiolate) enzyme catalysing an oxidative reaction that does not incorporate oxygen into the product. Catalyses a step in the biosynthesis of (-)-maackiain, the main pterocarpan phytoalexin in chickpea (Cicer arietinum).

[History]
- EC 1.14.19.63 created 2011 as EC 1.14.21.8, transferred 2018 to EC 1.14.19.63

[References]
- Clemens S and Barz W. Cytochrome P450-dependent methylenedioxy bridge formation in Cicer arietinum. Phytochemistry 41:457-460 (1996)
